Disialyllacto-N-tetraose
KEGG glycan G01868
Also called: DSLNT; Disialyl-lacto-N-tetraose; (Gal)2 (Glc)1 (GlcNAc)1 (Neu5Ac)2

Properties:
Mass: 1290.2
Composition: (Gal)2 (Glc)1 (GlcNAc)1 (Neu5Ac)2

Cross-references:
CCSD
:
1133
2701
4268
5231
8562
9357
10650
10880
10893
13646
13888
13985
16103
16305
17876
18248
18441
18695
23385
23852
25810
29211
30013
30521
33027
33335
40926
41142
44297
46892
GlyTouCan:
G38710SX
JCGGDB:
JCGG-STR009030
